2-deoxy-D-ribose 1-phosphate degradation in Clostridium botulinum (strain 657 / Type Ba4)

Class: Carbohydrate degradation

Sub-pathway: D-glyceraldehyde 3-phosphate and acetaldehyde from 2-deoxy-alpha-D-ribose 1-phosphate
Step 2 of 2: Deoxyribose-phosphate aldolase, gene deoC (CLJ_B1670), UniProt C3KVW7, EC 4.1.2.4
  2-deoxy-D-ribose 5-phosphate = D-glyceraldehyde 3-phosphate + acetaldehyde [RHEA:12821]
  Location: Cytoplasm
  Evidence for the pathway: by sequence model
